MNXR103709: N-Acyl-Aliphatic-L-Amino Acid Amidohydrolase

Reaction: acetate (MNXM26) + L-methionine (MNXM738804) = N-acetyl-L-methionine (MNXM731431) + H2O (WATER)
Mass and charge balanced.
Compounds:
- acetate (MNXM26; chebi:30089), C2H3O2, charge -1, SMILES CC(=O)[O-]
- L-methionine (MNXM738804; chebi:57844), C5H11NO2S, charge 0, SMILES CSCC[C@H]([NH3+])C(=O)[O-]
- N-acetyl-L-methionine (MNXM731431; chebi:71670), C7H12NO3S, charge -1, SMILES CSCC[C@H](NC(C)=O)C(=O)[O-]
- H2O (WATER; mnx:WATER), H2O, charge 0, SMILES [H]O[H]
EC numbers: 3.5.1.14 (N-acyl-aliphatic-L-amino acid amidohydrolase)

The same reaction in each source database:
- BiGG RE2640C (N-Acyl-Aliphatic-L-Amino Acid Amidohydrolase): Acetate + L-Methionine = H2O H2O + N-Acetylmethionine
- Rhea 67440: N-acetyl-L-methionine + H2O = L-methionine + acetate
- SABIO-RK 7681: H2O + N-Acetyl-L-methionine = L-Methionine + Acetate
- ModelSEED rxn36656 (benzamidase; AMINOACYLASE-RXN.c.metaexp.ACET_CPD0-2015_MET; L-amino-acid acylase; L-aminoacylase; N-acyl-L-amino-acid amidohydrolase; acylase; acylase I; alpha-N-acylaminoacid hydrolase; amido acid deacylase; aminoacylase; aminoacylase I; dehydropeptidase II; hippurase; hippuricase; histozyme; long acyl amidoacylase; short acyl amidoacylase): H2O + N-Acetylmethionine = Acetate + L-Methionine
- VMH RE2640C: Water + N-Acetylmethionine => Acetate + L-methionine
